# Long chain primary fatty alcohols

SwissLipids class SLM:000389802.
Parent class: Fatty alcohols
Formula: CH3OR
SMILES: OC[*]
ChEBI: CHEBI:77396
Lipid structures in the class: 23